# tRNA-5-methyluridine54 2-sulfurtransferase
KEGG ortholog K21947
Symbol: ttuA
EC: 2.8.1.15

Functional classification:
- KEGG Orthology (KO) > Brite Hierarchies > Protein families: genetic information processing > Transfer RNA biogenesis
- Enzymes > 2. Transferases > 2.8  Transferring sulfur-containing groups > 2.8.1  Sulfurtransferases > 2.8.1.15  tRNA-5-methyluridine54 2-sulfurtransferase
- Transfer RNA biogenesis > Prokaryotic type > tRNA modification factors > Thiolation factors

Cross-references:
- COG: COG0037

References:
- Shigi N et al. Identification of two tRNA thiolation genes required for cell growth at extremely high temperatures. J Biol Chem 281:14296-306 (2006) PMID:16547008
- Nakagawa H et al. Crystallographic and mutational studies on the tRNA thiouridine synthetase TtuA. Proteins 81:1232-44 (2013) PMID:23444054
